Pathway figure: Metabolism of cholesterol within an ovarian cancer cell
Paper: Enhancing Immunotherapy in Ovarian Cancer: The Emerging Role of Metformin and Statins. Diana Luísa Almeida-Nunes, et al. Int J Mol Sci. 2024 Jan;25(1). PMC10779012, F1
Text mining of the figure suggests these Homo sapiens genes: LCAT, ABCA1, ABCG1, PDZK1, LDLR, SQLE, FDFT1, HMGCR, SCAP, NIN

Caption: Metabolism of cholesterol within an ovarian cancer cell. (a) De novo cholesterol biosynthesis starts with acetyl-coenzyme A (ACoA) and is then synthesized in more than 20 enzymatic steps, while 3-hydroxy-3-methylglutaryl-CoA reductase (HMGCR), farnesyl-diphosphate farnesyltransferase 1 (FDFT1), and squalene epoxidase (SQLE) act as rate-limiting enzymes. (b) Cholesterol uptake is mediated by the ligation of low-density lipoprotein (LDL) to its receptor (LDLR), which is followed by endocytosis of LDL. This uptake creates high cholesterol accumulation, leading to intracellular lipo-toxicity and suppressing sterol-regulatory element binding protein 2 (SREBP2) transcription factor activity, thereby restricting the expression of enzymes involved in cholesterol synthesis and LDLR-mediated cholesterol uptake. (c) Excess cholesterol is converted into cholesterol esters (CE) by acyl-CoA: cholesterol acyltransferase 1 (ACAT1), also known as sterol-O-Acyl transferase 1 (SOAT1) enzyme, is then stored in lipid droplets. (d) Excess cholesterol is also converted to oxysterol through multiple enzymatic or non-enzymatic processes, which then activates liver X receptor (LXR)-retinoid X receptor (RXR) signaling and results in gene expression of ATP-binding cassette (ABC) subfamily A member 1 (ABCA1) and ABC subfamily G member 1 (ABCG1), which promote the (e) cholesterol efflux pathway. The cholesterol exported by ABCA1 is transported by lipid-free apolipoprotein A-1 (APOA1), producing immature high-density lipoprotein (HDL) that is converted into mature HDL by lecithin-cholesterol acyltransferase (LCAT) in the plasma. The cholesterol exported by ABCG1 can directly become mature HDL, which can be consumed by liver cells or steroidogenic cells (e.g., ovarian cells) by binding to HDL receptor-scavenger receptor type B1 (SR-B1), activating downstream pathways involved in cancer cell proliferation, growth, and migration. Figure created in BioRender.com (accessed on 24 November 2023). ER—Endoplasmic reticulum; FPP—Farnesyl pyrophosphate; INSIG—insulin-induced gene; PDZK1—PDZ Domain Containing 1; SCAP—SREBP-cleavage activating protein; S1P—site-1 protease; SRE—steroid response element
